MLXIP (Homo sapiens): relations recorded in Comparative Toxicogenomics Database
This database curates links between chemicals and genes. Its gene-to-gene pairs are inferred by rule, often only because both genes are linked to the same chemical, so the cited papers may not show a direct effect.

MLXIP has its expression controlled by INS [PMID 28628672]; TGFB1 [PMID 30165855].
MLXIP has its state changed by CXCL8 [PMID 25435355, 28238931]; HSPA1A [PMID 25435355, 31730894].
MLXIP is affected by (+)-catechin [PMID 24763279]; 17beta-estradiol [PMID 23019147, 30165855]; 2-palmitoylglycerol [PMID 37199045]; 3-isobutyl-1-methyl-7H-xanthine [PMID 28628672]; CGP 52608 [PMID 28238834]; Glucose [PMID 33930463]; N(alpha)-methyl-L-tryptophan [PMID 31054353]; aflatoxin B1 [PMID 30157460]; all-trans-retinoic acid [PMID 33167477]; aristolochic acid A [PMID 33212167]; atrazine [PMID 22378314]; benzo[a]pyrene [PMID 25435355, 27901495]; bisphenol A [PMID 31601247]; bisphenol F [PMID 28628672]; butanal [PMID 26079696]; cadmium atom [PMID 35301059]; cisplatin [PMID 27594783]; dexamethasone [PMID 28628672]; dicrotophos [PMID 28302478]; doxorubicin [PMID 29803840]; indometacin [PMID 28628672]; menadione [PMID 20044591]; methotrexate [PMID 17400583]; ozone [PMID 35430440]; p-chloromercuribenzoic acid [PMID 27188386].
MLXIP is affected by paracetamol [PMID 21420995, 29067470, 33387578]; polychlorobiphenyl [PMID 21334430]; pyrrolidine dithiocarbamate [PMID 33930463]; rotenone [PMID 29955902]; silicon dioxide [PMID 25895662]; valproic acid [PMID 23179753, 24935251]; vorinostat [PMID 22083351].
MLXIP is in a complex with RORA.